Purine nucleotide biosynthesis in Cronobacter sakazakii (strain ATCC BAA-894) (Enterobacter sakazakii)

Class: Purine metabolism

Regulator: HTH-type transcriptional repressor PurR, gene purR (ESA_02019), UniProt A7MFD3
  Function: Is the main repressor of the genes involved in the de novo synthesis of purine nucleotides, regulating purB, purC, purEK, purF, purHD, purL, purMN and guaBA expression. PurR is allosterically activated to bind its cognate DNA by binding the purine corepressors, hypoxanthine or guanine, thereby effecting transcription repression.
